MNXR155896: Lipopolysaccharide with a long O-antigenconsisting of 15 repeat unitsgroup O:56 export

Reaction: Periplasmic lipopolysaccharide group O:56 with a long O antigen polysaccharide (MNXM1092169) [side 1] = Periplasmic lipopolysaccharide group O:56 with a long O antigen polysaccharide (MNXM1092169) [side 2]
Mass and charge balanced. Transport between compartments.

The same reaction in each source database:
- BiGG DM_LPS56__L_p (Lipopolysaccharide with a long O-antigenconsisting of 15 repeat unitsgroup O:56 export): Periplasmic lipopolysaccharide group O:56 with a long O antigen polysaccharide [model boundary] = Periplasmic lipopolysaccharide group O:56 with a long O antigen polysaccharide [periplasm]
